Reaction: PMF [side 1] + a tripeptide [side 1] = PMF [side 2] + a tripeptide [side 2]
Mass and charge balanced. Transport between compartments.

The same reaction in each source database:
- MetaCyc: H+ [outside] + a tripeptide [outside] <=> H+ [inside] + a tripeptide [inside]

Names: tripeptide:proton symport

Source identifiers: MetaCyc TRANS-RXN0-267
MetaNetX MNXR124006
